Tricarboxylic acid cycle in Herminiimonas arsenicoxydans

Class: Carbohydrate metabolism

Sub-pathway: succinate from succinyl-CoA (ligase route)
Step 1 of 1: Succinate--CoA ligase [ADP-forming] subunit beta, gene sucC (HEAR0343), UniProt A4G230, EC 6.2.1.5
  succinyl-CoA + ADP + phosphate => succinate + ATP + CoA [RHEA:17661]
  succinyl-CoA + GDP + phosphate => GTP + succinate + CoA [RHEA:22120]
  Cofactors: Mg(2+)
  Function: Succinyl-CoA synthetase functions in the citric acid cycle (TCA), coupling the hydrolysis of succinyl-CoA to the synthesis of either ATP or GTP and thus represents the only step of substrate-level phosphorylation in the TCA. The beta subunit provides nucleotide specificity of the enzyme and binds the substrate succinate, while the binding sites for coenzyme A and phosphate are found in the alpha subunit.
  Evidence for the pathway: by sequence model
